A drug group

Class
  Antiviral
  DG03107  Anti-HIV agent
  DG03135  HIV integrase inhibitor
  Metabolizing enzyme substrate
  DG02924  UGT substrate
  DG03183  UGT1A1 substrate

Name of this drug group: Raltegravir
KEGG drug group DG00666

Members
  D06676  Raltegravir (INN)
  D07133  Raltegravir potassium (JAN/USAN)  <JP/US>

Comment
  ATC code: J05AJ01
